SPATA31F1 (Homo sapiens): relations recorded in Comparative Toxicogenomics Database

SPATA31F1 is affected by 4,4'-sulfonyldiphenol [PMID 31601247]; Licochalcone B [PMID 33647349]; valproic acid [PMID 29154799].